HAS1 (hyaluronan synthase 1)
Signalling relations curated in SPIKE. Organism: Homo sapiens.

- Interacts with: EIF6 (Y2H) [PMID 17145710, 17353931]; VHL (Y2H) [PMID 17145710, 17353931]